MNXR103563: Deoxyhypusine Synthase

Reaction: 1-pyrroline + propane-1,3-diamine = dehydrospermidine
Mass and charge balanced.
Compounds:
- 1-pyrroline (MNXM1880; chebi:36781), C4H8N, charge 1, SMILES C1=[NH+]CCC1
- propane-1,3-diamine (MNXM350; chebi:57484), C3H12N2, charge 2, SMILES [NH3+]CCC[NH3+]
- dehydrospermidine (MNXM4697; chebi:58732), C7H20N3, charge 3, SMILES [NH3+]CCC/C=[NH+]/CCC[NH3+]

The same reaction in each source database:
- BiGG RE1898C (Deoxyhypusine Synthase): 1 3 Diaminopropane C3H12N2 + 1-pyrrolinium = N-[(E)-4-ammoniobutylidene]propane-1,3-diaminium
- VMH RE1898C: N-[(E)-4-ammoniobutylidene]propane-1,3-diaminium => trimethylenediaminium + 1-pyrrolinium
